One subsystem of iEcDH1_1363, a genome-scale metabolic model of Escherichia coli DH1: 10 reactions and 13 genes.
The model file names no subsystems; reactions are grouped by the subsystem or pathway that their identifiers have in BiGG, VMH, KEGG or MetaCyc, so a group may be only a fragment of its pathway.

reaction | equation | compartment | EC | gene rule | PMID
Alanine racemase | L-Alanine ⇌ D-Alanine | cytosol | 5.1.1.1 | EcDH1_2458 or EcDH1_3940 | -
D-Amino acid dehydrogenase | D-Alanine + FAD + H2O → FADH2 + Ammonium + Pyruvate | cytosol | 1.4.99.1 | EcDH1_2459 | -
L-alanine transaminase | 2-Oxoglutarate + L-Alanine ⇌ L-Glutamate + Pyruvate | cytosol | 2.6.1.2 | EcDH1_1366 or EcDH1_1278 | -
Aspartate transaminase | 2-Oxoglutarate + L-Aspartate ⇌ L-Glutamate + Oxaloacetate | cytosol | 2.6.1.1 | EcDH1_2715 | -
L-asparaginase | L-Asparagine + H2O → L-Aspartate + Ammonium | periplasm | 3.5.1.38, 3.5.5.4, 3.5.1.1 | EcDH1_0738 | -
Valine-pyruvate aminotransferase | 3-Methyl-2-oxobutanoate + L-Alanine → Pyruvate + L-Valine | cytosol | 2.6.1.66 | EcDH1_0138 | -
L-asparaginase | L-Asparagine + H2O → L-Aspartate + Ammonium | cytosol | 3.5.1.38, 3.5.5.4, 3.5.1.1 | EcDH1_1875 or EcDH1_2814 | -
Asparagine synthase (glutamine-hydrolysing) | L-Aspartate + ATP + L-Glutamine + H2O → AMP + L-Asparagine + L-Glutamate + H+ + Diphosphate | cytosol | 6.3.5.4 | EcDH1_2963 | -
Asparagine synthetase | L-Aspartate + ATP + Ammonium → AMP + L-Asparagine + H+ + Diphosphate | cytosol | 6.3.1.1, 6.3.5.4 | EcDH1_4223 | -
L-aspartase | L-Aspartate → Fumarate + Ammonium | cytosol | 4.3.1.1 | EcDH1_3853 | -

Genes: EcDH1_2458, EcDH1_3940, EcDH1_1366, EcDH1_1278, EcDH1_1875, EcDH1_2814, EcDH1_0738, EcDH1_2963, EcDH1_4223, EcDH1_3853, EcDH1_2715, EcDH1_2459, EcDH1_0138

Subsystem: Alanine and Aspartate Metabolism